# Glycerol-3-phosphate dehydrogenase [NAD+], cytoplasmic (gene GPD1, UniProt Q5EA88, BMDBP00931) (part 37 of 47)

Organism: Bos taurus

## Pathways
De Novo Triacylglycerol Biosynthesis TG(20:3(8Z,11Z,14Z)/22:0/22:5(4Z,7Z,10Z,13Z,16Z)) (SMP0076746); De Novo Triacylglycerol Biosynthesis TG(20:3(8Z,11Z,14Z)/22:0/22:5(7Z,10Z,13Z,16Z,19Z)) (SMP0076747); De Novo Triacylglycerol Biosynthesis TG(20:3(8Z,11Z,14Z)/22:0/22:6(4Z,7Z,10Z,13Z,16Z,19Z)) (SMP0076748); De Novo Triacylglycerol Biosynthesis TG(20:3(8Z,11Z,14Z)/22:0/24:0) (SMP0076749); De Novo Triacylglycerol Biosynthesis TG(20:3(8Z,11Z,14Z)/22:0/24:1(15Z)) (SMP0076750); De Novo Triacylglycerol Biosynthesis TG(20:3(8Z,11Z,14Z)/22:1(13Z)/22:1(13Z)) (SMP0076751); De Novo Triacylglycerol Biosynthesis TG(20:3(8Z,11Z,14Z)/22:1(13Z)/22:2(13Z,16Z)) (SMP0076752); De Novo Triacylglycerol Biosynthesis TG(20:3(8Z,11Z,14Z)/22:1(13Z)/22:4(7Z,10Z,13Z,16Z)) (SMP0076753); De Novo Triacylglycerol Biosynthesis TG(20:3(8Z,11Z,14Z)/22:1(13Z)/22:5(4Z,7Z,10Z,13Z,16Z)) (SMP0076754); De Novo Triacylglycerol Biosynthesis TG(20:3(8Z,11Z,14Z)/22:1(13Z)/22:5(7Z,10Z,13Z,16Z,19Z)) (SMP0076755); De Novo Triacylglycerol Biosynthesis TG(20:3(8Z,11Z,14Z)/22:1(13Z)/22:6(4Z,7Z,10Z,13Z,16Z,19Z)) (SMP0076756); De Novo Triacylglycerol Biosynthesis TG(20:3(8Z,11Z,14Z)/22:1(13Z)/24:0) (SMP0076757); De Novo Triacylglycerol Biosynthesis TG(20:3(8Z,11Z,14Z)/22:1(13Z)/24:1(15Z)) (SMP0076758); De Novo Triacylglycerol Biosynthesis TG(20:3(8Z,11Z,14Z)/22:2(13Z,16Z)/22:2(13Z,16Z)) (SMP0076759); De Novo Triacylglycerol Biosynthesis TG(20:3(8Z,11Z,14Z)/22:2(13Z,16Z)/22:4(7Z,10Z,13Z,16Z)) (SMP0076760); De Novo Triacylglycerol Biosynthesis TG(20:3(8Z,11Z,14Z)/22:2(13Z,16Z)/22:5(4Z,7Z,10Z,13Z,16Z)) (SMP0076761); De Novo Triacylglycerol Biosynthesis TG(20:3(8Z,11Z,14Z)/22:2(13Z,16Z)/22:5(7Z,10Z,13Z,16Z,19Z)) (SMP0076762); De Novo Triacylglycerol Biosynthesis TG(20:3(8Z,11Z,14Z)/22:2(13Z,16Z)/22:6(4Z,7Z,10Z,13Z,16Z,19Z)) (SMP0076763); De Novo Triacylglycerol Biosynthesis TG(20:3(8Z,11Z,14Z)/22:2(13Z,16Z)/24:0) (SMP0076764); De Novo Triacylglycerol Biosynthesis TG(20:3(8Z,11Z,14Z)/22:2(13Z,16Z)/24:1(15Z)) (SMP0076765); De Novo Triacylglycerol Biosynthesis TG(20:3(8Z,11Z,14Z)/22:4(7Z,10Z,13Z,16Z)/22:4(7Z,10Z,13Z,16Z)) (SMP0076766); De Novo Triacylglycerol Biosynthesis TG(20:3(8Z,11Z,14Z)/22:4(7Z,10Z,13Z,16Z)/22:5(4Z,7Z,10Z,13Z,16Z)) (SMP0076767); De Novo Triacylglycerol Biosynthesis TG(20:3(8Z,11Z,14Z)/22:4(7Z,10Z,13Z,16Z)/22:5(7Z,10Z,13Z,16Z,19Z)) (SMP0076768); De Novo Triacylglycerol Biosynthesis TG(20:3(8Z,11Z,14Z)/22:4(7Z,10Z,13Z,16Z)/22:6(4Z,7Z,10Z,13Z,16Z,19Z)) (SMP0076769); De Novo Triacylglycerol Biosynthesis TG(20:3(8Z,11Z,14Z)/22:4(7Z,10Z,13Z,16Z)/24:0) (SMP0076770); De Novo Triacylglycerol Biosynthesis TG(20:3(8Z,11Z,14Z)/22:4(7Z,10Z,13Z,16Z)/24:1(15Z)) (SMP0076771); De Novo Triacylglycerol Biosynthesis TG(20:3(8Z,11Z,14Z)/22:5(4Z,7Z,10Z,13Z,16Z)/22:5(4Z,7Z,10Z,13Z,16Z)) (SMP0076772); De Novo Triacylglycerol Biosynthesis TG(20:3(8Z,11Z,14Z)/22:5(4Z,7Z,10Z,13Z,16Z)/22:5(7Z,10Z,13Z,16Z,19Z)) (SMP0076773); De Novo Triacylglycerol Biosynthesis TG(20:3(8Z,11Z,14Z)/22:5(4Z,7Z,10Z,13Z,16Z)/22:6(4Z,7Z,10Z,13Z,16Z,19Z)) (SMP0076774); De Novo Triacylglycerol Biosynthesis TG(20:3(8Z,11Z,14Z)/22:5(4Z,7Z,10Z,13Z,16Z)/24:0) (SMP0076775); De Novo Triacylglycerol Biosynthesis TG(20:3(8Z,11Z,14Z)/22:5(4Z,7Z,10Z,13Z,16Z)/24:1(15Z)) (SMP0076776); De Novo Triacylglycerol Biosynthesis TG(20:3(8Z,11Z,14Z)/22:5(7Z,10Z,13Z,16Z,19Z)/22:5(7Z,10Z,13Z,16Z,19Z)) (SMP0076777); De Novo Triacylglycerol Biosynthesis TG(20:3(8Z,11Z,14Z)/22:5(7Z,10Z,13Z,16Z,19Z)/22:6(4Z,7Z,10Z,13Z,16Z,19Z)) (SMP0076778); De Novo Triacylglycerol Biosynthesis TG(20:3(8Z,11Z,14Z)/22:5(7Z,10Z,13Z,16Z,19Z)/24:0) (SMP0076779); De Novo Triacylglycerol Biosynthesis TG(20:3(8Z,11Z,14Z)/22:5(7Z,10Z,13Z,16Z,19Z)/24:1(15Z)) (SMP0076780); De Novo Triacylglycerol Biosynthesis TG(20:3(8Z,11Z,14Z)/22:6(4Z,7Z,10Z,13Z,16Z,19Z)/22:6(4Z,7Z,10Z,13Z,16Z,19Z)) (SMP0076781); De Novo Triacylglycerol Biosynthesis TG(20:3(8Z,11Z,14Z)/22:6(4Z,7Z,10Z,13Z,16Z,19Z)/24:0) (SMP0076782); De Novo Triacylglycerol Biosynthesis TG(20:3(8Z,11Z,14Z)/22:6(4Z,7Z,10Z,13Z,16Z,19Z)/24:1(15Z)) (SMP0076783); De Novo Triacylglycerol Biosynthesis TG(20:3(8Z,11Z,14Z)/24:0/24:0) (SMP0076784); De Novo Triacylglycerol Biosynthesis TG(20:3(8Z,11Z,14Z)/24:0/24:1(15Z)) (SMP0076785); De Novo Triacylglycerol Biosynthesis TG(20:3(8Z,11Z,14Z)/24:1(15Z)/24:1(15Z)) (SMP0076786); De Novo Triacylglycerol Biosynthesis TG(20:4(5Z,8Z,11Z,14Z)/20:4(5Z,8Z,11Z,14Z)/20:4(5Z,8Z,11Z,14Z)) (SMP0076787); De Novo Triacylglycerol Biosynthesis TG(20:4(5Z,8Z,11Z,14Z)/20:4(5Z,8Z,11Z,14Z)/20:4(8Z,11Z,14Z,17Z)) (SMP0076788); De Novo Triacylglycerol Biosynthesis TG(20:4(5Z,8Z,11Z,14Z)/20:4(5Z,8Z,11Z,14Z)/20:5(5Z,8Z,11Z,14Z,17Z)) (SMP0076789); De Novo Triacylglycerol Biosynthesis TG(20:4(5Z,8Z,11Z,14Z)/20:4(5Z,8Z,11Z,14Z)/22:0) (SMP0076790); De Novo Triacylglycerol Biosynthesis TG(20:4(5Z,8Z,11Z,14Z)/20:4(5Z,8Z,11Z,14Z)/22:1(13Z)) (SMP0076791); De Novo Triacylglycerol Biosynthesis TG(20:4(5Z,8Z,11Z,14Z)/20:4(5Z,8Z,11Z,14Z)/22:2(13Z,16Z)) (SMP0076792); De Novo Triacylglycerol Biosynthesis TG(20:4(5Z,8Z,11Z,14Z)/20:4(5Z,8Z,11Z,14Z)/22:4(7Z,10Z,13Z,16Z)) (SMP0076793); De Novo Triacylglycerol Biosynthesis TG(20:4(5Z,8Z,11Z,14Z)/20:4(5Z,8Z,11Z,14Z)/22:5(4Z,7Z,10Z,13Z,16Z)) (SMP0076794); De Novo Triacylglycerol Biosynthesis TG(20:4(5Z,8Z,11Z,14Z)/20:4(5Z,8Z,11Z,14Z)/22:5(7Z,10Z,13Z,16Z,19Z)) (SMP0076795); De Novo Triacylglycerol Biosynthesis TG(20:4(5Z,8Z,11Z,14Z)/20:4(5Z,8Z,11Z,14Z)/22:6(4Z,7Z,10Z,13Z,16Z,19Z)) (SMP0076796); De Novo Triacylglycerol Biosynthesis TG(20:4(5Z,8Z,11Z,14Z)/20:4(5Z,8Z,11Z,14Z)/24:0) (SMP0076797); De Novo Triacylglycerol Biosynthesis TG(20:4(5Z,8Z,11Z,14Z)/20:4(5Z,8Z,11Z,14Z)/24:1(15Z)) (SMP0076798); De Novo Triacylglycerol Biosynthesis TG(20:4(5Z,8Z,11Z,14Z)/20:4(8Z,11Z,14Z,17Z)/20:4(8Z,11Z,14Z,17Z)) (SMP0076799); De Novo Triacylglycerol Biosynthesis TG(20:4(5Z,8Z,11Z,14Z)/20:4(8Z,11Z,14Z,17Z)/20:5(5Z,8Z,11Z,14Z,17Z)) (SMP0076800); De Novo Triacylglycerol Biosynthesis TG(20:4(5Z,8Z,11Z,14Z)/20:4(8Z,11Z,14Z,17Z)/22:0) (SMP0076801); De Novo Triacylglycerol Biosynthesis TG(20:4(5Z,8Z,11Z,14Z)/20:4(8Z,11Z,14Z,17Z)/22:1(13Z)) (SMP0076802); De Novo Triacylglycerol Biosynthesis TG(20:4(5Z,8Z,11Z,14Z)/20:4(8Z,11Z,14Z,17Z)/22:2(13Z,16Z)) (SMP0076803); De Novo Triacylglycerol Biosynthesis TG(20:4(5Z,8Z,11Z,14Z)/20:4(8Z,11Z,14Z,17Z)/22:4(7Z,10Z,13Z,16Z)) (SMP0076804); De Novo Triacylglycerol Biosynthesis TG(20:4(5Z,8Z,11Z,14Z)/20:4(8Z,11Z,14Z,17Z)/22:5(4Z,7Z,10Z,13Z,16Z)) (SMP0076805); De Novo Triacylglycerol Biosynthesis TG(20:4(5Z,8Z,11Z,14Z)/20:4(8Z,11Z,14Z,17Z)/22:5(7Z,10Z,13Z,16Z,19Z)) (SMP0076806); De Novo Triacylglycerol Biosynthesis TG(20:4(5Z,8Z,11Z,14Z)/20:4(8Z,11Z,14Z,17Z)/22:6(4Z,7Z,10Z,13Z,16Z,19Z)) (SMP0076807); De Novo Triacylglycerol Biosynthesis TG(20:4(5Z,8Z,11Z,14Z)/20:4(8Z,11Z,14Z,17Z)/24:0) (SMP0076808); De Novo Triacylglycerol Biosynthesis TG(20:4(5Z,8Z,11Z,14Z)/20:4(8Z,11Z,14Z,17Z)/24:1(15Z)) (SMP0076809); De Novo Triacylglycerol Biosynthesis TG(20:4(5Z,8Z,11Z,14Z)/20:5(5Z,8Z,11Z,14Z,17Z)/20:5(5Z,8Z,11Z,14Z,17Z)) (SMP0076810); De Novo Triacylglycerol Biosynthesis TG(20:4(5Z,8Z,11Z,14Z)/20:5(5Z,8Z,11Z,14Z,17Z)/22:0) (SMP0076811); De Novo Triacylglycerol Biosynthesis TG(20:4(5Z,8Z,11Z,14Z)/20:5(5Z,8Z,11Z,14Z,17Z)/22:1(13Z)) (SMP0076812); De Novo Triacylglycerol Biosynthesis TG(20:4(5Z,8Z,11Z,14Z)/20:5(5Z,8Z,11Z,14Z,17Z)/22:2(13Z,16Z)) (SMP0076813); De Novo Triacylglycerol Biosynthesis TG(20:4(5Z,8Z,11Z,14Z)/20:5(5Z,8Z,11Z,14Z,17Z)/22:4(7Z,10Z,13Z,16Z)) (SMP0076814); De Novo Triacylglycerol Biosynthesis TG(20:4(5Z,8Z,11Z,14Z)/20:5(5Z,8Z,11Z,14Z,17Z)/22:5(4Z,7Z,10Z,13Z,16Z)) (SMP0076815); De Novo Triacylglycerol Biosynthesis TG(20:4(5Z,8Z,11Z,14Z)/20:5(5Z,8Z,11Z,14Z,17Z)/22:5(7Z,10Z,13Z,16Z,19Z)) (SMP0076816); De Novo Triacylglycerol Biosynthesis TG(20:4(5Z,8Z,11Z,14Z)/20:5(5Z,8Z,11Z,14Z,17Z)/22:6(4Z,7Z,10Z,13Z,16Z,19Z)) (SMP0076817); De Novo Triacylglycerol Biosynthesis TG(20:4(5Z,8Z,11Z,14Z)/20:5(5Z,8Z,11Z,14Z,17Z)/24:0) (SMP0076818); De Novo Triacylglycerol Biosynthesis TG(20:4(5Z,8Z,11Z,14Z)/20:5(5Z,8Z,11Z,14Z,17Z)/24:1(15Z)) (SMP0076819); De Novo Triacylglycerol Biosynthesis TG(20:4(5Z,8Z,11Z,14Z)/22:0/22:0) (SMP0076820); De Novo Triacylglycerol Biosynthesis TG(20:4(5Z,8Z,11Z,14Z)/22:0/22:1(13Z)) (SMP0076821); De Novo Triacylglycerol Biosynthesis TG(20:4(5Z,8Z,11Z,14Z)/22:0/22:2(13Z,16Z)) (SMP0076822); De Novo Triacylglycerol Biosynthesis TG(20:4(5Z,8Z,11Z,14Z)/22:0/22:4(7Z,10Z,13Z,16Z)) (SMP0076823); De Novo Triacylglycerol Biosynthesis TG(20:4(5Z,8Z,11Z,14Z)/22:0/22:5(4Z,7Z,10Z,13Z,16Z)) (SMP0076824); De Novo Triacylglycerol Biosynthesis TG(20:4(5Z,8Z,11Z,14Z)/22:0/22:5(7Z,10Z,13Z,16Z,19Z)) (SMP0076825); De Novo Triacylglycerol Biosynthesis TG(20:4(5Z,8Z,11Z,14Z)/22:0/22:6(4Z,7Z,10Z,13Z,16Z,19Z)) (SMP0076826); De Novo Triacylglycerol Biosynthesis TG(20:4(5Z,8Z,11Z,14Z)/22:0/24:0) (SMP0076827); De Novo Triacylglycerol Biosynthesis TG(20:4(5Z,8Z,11Z,14Z)/22:0/24:1(15Z)) (SMP0076828); De Novo Triacylglycerol Biosynthesis TG(20:4(5Z,8Z,11Z,14Z)/22:1(13Z)/22:1(13Z)) (SMP0076829); De Novo Triacylglycerol Biosynthesis TG(20:4(5Z,8Z,11Z,14Z)/22:1(13Z)/22:2(13Z,16Z)) (SMP0076830); De Novo Triacylglycerol Biosynthesis TG(20:4(5Z,8Z,11Z,14Z)/22:1(13Z)/22:4(7Z,10Z,13Z,16Z)) (SMP0076831); De Novo Triacylglycerol Biosynthesis TG(20:4(5Z,8Z,11Z,14Z)/22:1(13Z)/22:5(4Z,7Z,10Z,13Z,16Z)) (SMP0076832); De Novo Triacylglycerol Biosynthesis TG(20:4(5Z,8Z,11Z,14Z)/22:1(13Z)/22:5(7Z,10Z,13Z,16Z,19Z)) (SMP0076833); De Novo Triacylglycerol Biosynthesis TG(20:4(5Z,8Z,11Z,14Z)/22:1(13Z)/22:6(4Z,7Z,10Z,13Z,16Z,19Z)) (SMP0076834); De Novo Triacylglycerol Biosynthesis TG(20:4(5Z,8Z,11Z,14Z)/22:1(13Z)/24:0) (SMP0076835); De Novo Triacylglycerol Biosynthesis TG(20:4(5Z,8Z,11Z,14Z)/22:1(13Z)/24:1(15Z)) (SMP0076836); De Novo Triacylglycerol Biosynthesis TG(20:4(5Z,8Z,11Z,14Z)/22:2(13Z,16Z)/22:2(13Z,16Z)) (SMP0076837); De Novo Triacylglycerol Biosynthesis TG(20:4(5Z,8Z,11Z,14Z)/22:2(13Z,16Z)/22:4(7Z,10Z,13Z,16Z)) (SMP0076838); De Novo Triacylglycerol Biosynthesis TG(20:4(5Z,8Z,11Z,14Z)/22:2(13Z,16Z)/22:5(4Z,7Z,10Z,13Z,16Z)) (SMP0076839); De Novo Triacylglycerol Biosynthesis TG(20:4(5Z,8Z,11Z,14Z)/22:2(13Z,16Z)/22:5(7Z,10Z,13Z,16Z,19Z)) (SMP0076840); De Novo Triacylglycerol Biosynthesis TG(20:4(5Z,8Z,11Z,14Z)/22:2(13Z,16Z)/22:6(4Z,7Z,10Z,13Z,16Z,19Z)) (SMP0076841); De Novo Triacylglycerol Biosynthesis TG(20:4(5Z,8Z,11Z,14Z)/22:2(13Z,16Z)/24:0) (SMP0076842); De Novo Triacylglycerol Biosynthesis TG(20:4(5Z,8Z,11Z,14Z)/22:2(13Z,16Z)/24:1(15Z)) (SMP0076843); De Novo Triacylglycerol Biosynthesis TG(20:4(5Z,8Z,11Z,14Z)/22:4(7Z,10Z,13Z,16Z)/22:4(7Z,10Z,13Z,16Z)) (SMP0076844); De Novo Triacylglycerol Biosynthesis TG(20:4(5Z,8Z,11Z,14Z)/22:4(7Z,10Z,13Z,16Z)/22:5(4Z,7Z,10Z,13Z,16Z)) (SMP0076845); De Novo Triacylglycerol Biosynthesis TG(20:4(5Z,8Z,11Z,14Z)/22:4(7Z,10Z,13Z,16Z)/22:5(7Z,10Z,13Z,16Z,19Z)) (SMP0076846); De Novo Triacylglycerol Biosynthesis TG(20:4(5Z,8Z,11Z,14Z)/22:4(7Z,10Z,13Z,16Z)/22:6(4Z,7Z,10Z,13Z,16Z,19Z)) (SMP0076847); De Novo Triacylglycerol Biosynthesis TG(20:4(5Z,8Z,11Z,14Z)/22:4(7Z,10Z,13Z,16Z)/24:0) (SMP0076848); De Novo Triacylglycerol Biosynthesis TG(20:4(5Z,8Z,11Z,14Z)/22:4(7Z,10Z,13Z,16Z)/24:1(15Z)) (SMP0076849); De Novo Triacylglycerol Biosynthesis TG(20:4(5Z,8Z,11Z,14Z)/22:5(4Z,7Z,10Z,13Z,16Z)/22:5(4Z,7Z,10Z,13Z,16Z)) (SMP0076850); De Novo Triacylglycerol Biosynthesis TG(20:4(5Z,8Z,11Z,14Z)/22:5(4Z,7Z,10Z,13Z,16Z)/22:5(7Z,10Z,13Z,16Z,19Z)) (SMP0076851); De Novo Triacylglycerol Biosynthesis TG(20:4(5Z,8Z,11Z,14Z)/22:5(4Z,7Z,10Z,13Z,16Z)/22:6(4Z,7Z,10Z,13Z,16Z,19Z)) (SMP0076852); De Novo Triacylglycerol Biosynthesis TG(20:4(5Z,8Z,11Z,14Z)/22:5(4Z,7Z,10Z,13Z,16Z)/24:0) (SMP0076853); De Novo Triacylglycerol Biosynthesis TG(20:4(5Z,8Z,11Z,14Z)/22:5(4Z,7Z,10Z,13Z,16Z)/24:1(15Z)) (SMP0076854); De Novo Triacylglycerol Biosynthesis TG(20:4(5Z,8Z,11Z,14Z)/22:5(7Z,10Z,13Z,16Z,19Z)/22:5(7Z,10Z,13Z,16Z,19Z)) (SMP0076855); De Novo Triacylglycerol Biosynthesis TG(20:4(5Z,8Z,11Z,14Z)/22:5(7Z,10Z,13Z,16Z,19Z)/22:6(4Z,7Z,10Z,13Z,16Z,19Z)) (SMP0076856); De Novo Triacylglycerol Biosynthesis TG(20:4(5Z,8Z,11Z,14Z)/22:5(7Z,10Z,13Z,16Z,19Z)/24:0) (SMP0076857); De Novo Triacylglycerol Biosynthesis TG(20:4(5Z,8Z,11Z,14Z)/22:5(7Z,10Z,13Z,16Z,19Z)/24:1(15Z)) (SMP0076858); De Novo Triacylglycerol Biosynthesis TG(20:4(5Z,8Z,11Z,14Z)/22:6(4Z,7Z,10Z,13Z,16Z,19Z)/22:6(4Z,7Z,10Z,13Z,16Z,19Z)) (SMP0076859); De Novo Triacylglycerol Biosynthesis TG(20:4(5Z,8Z,11Z,14Z)/22:6(4Z,7Z,10Z,13Z,16Z,19Z)/24:0) (SMP0076860); De Novo Triacylglycerol Biosynthesis TG(20:4(5Z,8Z,11Z,14Z)/22:6(4Z,7Z,10Z,13Z,16Z,19Z)/24:1(15Z)) (SMP0076861); De Novo Triacylglycerol Biosynthesis TG(20:4(5Z,8Z,11Z,14Z)/24:0/24:0) (SMP0076862); De Novo Triacylglycerol Biosynthesis TG(20:4(5Z,8Z,11Z,14Z)/24:0/24:1(15Z)) (SMP0076863); De Novo Triacylglycerol Biosynthesis TG(20:4(5Z,8Z,11Z,14Z)/24:1(15Z)/24:1(15Z)) (SMP0076864); De Novo Triacylglycerol Biosynthesis TG(20:4(8Z,11Z,14Z,17Z)/20:4(8Z,11Z,14Z,17Z)/20:4(8Z,11Z,14Z,17Z)) (SMP0076865); De Novo Triacylglycerol Biosynthesis TG(20:4(8Z,11Z,14Z,17Z)/20:4(8Z,11Z,14Z,17Z)/20:5(5Z,8Z,11Z,14Z,17Z)) (SMP0076866); De Novo Triacylglycerol Biosynthesis TG(20:4(8Z,11Z,14Z,17Z)/20:4(8Z,11Z,14Z,17Z)/22:0) (SMP0076867); De Novo Triacylglycerol Biosynthesis TG(20:4(8Z,11Z,14Z,17Z)/20:4(8Z,11Z,14Z,17Z)/22:1(13Z)) (SMP0076868); De Novo Triacylglycerol Biosynthesis TG(20:4(8Z,11Z,14Z,17Z)/20:4(8Z,11Z,14Z,17Z)/22:2(13Z,16Z)) (SMP0076869); De Novo Triacylglycerol Biosynthesis TG(20:4(8Z,11Z,14Z,17Z)/20:4(8Z,11Z,14Z,17Z)/22:4(7Z,10Z,13Z,16Z)) (SMP0076870); De Novo Triacylglycerol Biosynthesis TG(20:4(8Z,11Z,14Z,17Z)/20:4(8Z,11Z,14Z,17Z)/22:5(4Z,7Z,10Z,13Z,16Z)) (SMP0076871); De Novo Triacylglycerol Biosynthesis TG(20:4(8Z,11Z,14Z,17Z)/20:4(8Z,11Z,14Z,17Z)/22:5(7Z,10Z,13Z,16Z,19Z)) (SMP0076872); De Novo Triacylglycerol Biosynthesis TG(20:4(8Z,11Z,14Z,17Z)/20:4(8Z,11Z,14Z,17Z)/22:6(4Z,7Z,10Z,13Z,16Z,19Z)) (SMP0076873); De Novo Triacylglycerol Biosynthesis TG(20:4(8Z,11Z,14Z,17Z)/20:4(8Z,11Z,14Z,17Z)/24:0) (SMP0076874); De Novo Triacylglycerol Biosynthesis TG(20:4(8Z,11Z,14Z,17Z)/20:4(8Z,11Z,14Z,17Z)/24:1(15Z)) (SMP0076875); De Novo Triacylglycerol Biosynthesis TG(20:4(8Z,11Z,14Z,17Z)/20:5(5Z,8Z,11Z,14Z,17Z)/20:5(5Z,8Z,11Z,14Z,17Z)) (SMP0076876); De Novo Triacylglycerol Biosynthesis TG(20:4(8Z,11Z,14Z,17Z)/20:5(5Z,8Z,11Z,14Z,17Z)/22:0) (SMP0076877); De Novo Triacylglycerol Biosynthesis TG(20:4(8Z,11Z,14Z,17Z)/20:5(5Z,8Z,11Z,14Z,17Z)/22:1(13Z)) (SMP0076878); De Novo Triacylglycerol Biosynthesis TG(20:4(8Z,11Z,14Z,17Z)/20:5(5Z,8Z,11Z,14Z,17Z)/22:2(13Z,16Z)) (SMP0076879); De Novo Triacylglycerol Biosynthesis TG(20:4(8Z,11Z,14Z,17Z)/20:5(5Z,8Z,11Z,14Z,17Z)/22:4(7Z,10Z,13Z,16Z)) (SMP0076880); De Novo Triacylglycerol Biosynthesis TG(20:4(8Z,11Z,14Z,17Z)/20:5(5Z,8Z,11Z,14Z,17Z)/22:5(4Z,7Z,10Z,13Z,16Z)) (SMP0076881); De Novo Triacylglycerol Biosynthesis TG(20:4(8Z,11Z,14Z,17Z)/20:5(5Z,8Z,11Z,14Z,17Z)/22:5(7Z,10Z,13Z,16Z,19Z)) (SMP0076882); De Novo Triacylglycerol Biosynthesis TG(20:4(8Z,11Z,14Z,17Z)/20:5(5Z,8Z,11Z,14Z,17Z)/22:6(4Z,7Z,10Z,13Z,16Z,19Z)) (SMP0076883); De Novo Triacylglycerol Biosynthesis TG(20:4(8Z,11Z,14Z,17Z)/20:5(5Z,8Z,11Z,14Z,17Z)/24:0) (SMP0076884); De Novo Triacylglycerol Biosynthesis TG(20:4(8Z,11Z,14Z,17Z)/20:5(5Z,8Z,11Z,14Z,17Z)/24:1(15Z)) (SMP0076885); De Novo Triacylglycerol Biosynthesis TG(20:4(8Z,11Z,14Z,17Z)/22:0/22:0) (SMP0076886); De Novo Triacylglycerol Biosynthesis TG(20:4(8Z,11Z,14Z,17Z)/22:0/22:1(13Z)) (SMP0076887); De Novo Triacylglycerol Biosynthesis TG(20:4(8Z,11Z,14Z,17Z)/22:0/22:2(13Z,16Z)) (SMP0076888); De Novo Triacylglycerol Biosynthesis TG(20:4(8Z,11Z,14Z,17Z)/22:0/22:4(7Z,10Z,13Z,16Z)) (SMP0076889); De Novo Triacylglycerol Biosynthesis TG(20:4(8Z,11Z,14Z,17Z)/22:0/22:5(4Z,7Z,10Z,13Z,16Z)) (SMP0076890); De Novo Triacylglycerol Biosynthesis TG(20:4(8Z,11Z,14Z,17Z)/22:0/22:5(7Z,10Z,13Z,16Z,19Z)) (SMP0076891); De Novo Triacylglycerol Biosynthesis TG(20:4(8Z,11Z,14Z,17Z)/22:0/22:6(4Z,7Z,10Z,13Z,16Z,19Z)) (SMP0076892); De Novo Triacylglycerol Biosynthesis TG(20:4(8Z,11Z,14Z,17Z)/22:0/24:0) (SMP0076893); De Novo Triacylglycerol Biosynthesis TG(20:4(8Z,11Z,14Z,17Z)/22:0/24:1(15Z)) (SMP0076894); De Novo Triacylglycerol Biosynthesis TG(20:4(8Z,11Z,14Z,17Z)/22:1(13Z)/22:1(13Z)) (SMP0076895); De Novo Triacylglycerol Biosynthesis TG(20:4(8Z,11Z,14Z,17Z)/22:1(13Z)/22:2(13Z,16Z)) (SMP0076896); De Novo Triacylglycerol Biosynthesis TG(20:4(8Z,11Z,14Z,17Z)/22:1(13Z)/22:4(7Z,10Z,13Z,16Z)) (SMP0076897); De Novo Triacylglycerol Biosynthesis TG(20:4(8Z,11Z,14Z,17Z)/22:1(13Z)/22:5(4Z,7Z,10Z,13Z,16Z)) (SMP0076898); De Novo Triacylglycerol Biosynthesis TG(20:4(8Z,11Z,14Z,17Z)/22:1(13Z)/22:5(7Z,10Z,13Z,16Z,19Z)) (SMP0076899); De Novo Triacylglycerol Biosynthesis TG(20:4(8Z,11Z,14Z,17Z)/22:1(13Z)/22:6(4Z,7Z,10Z,13Z,16Z,19Z)) (SMP0076900); De Novo Triacylglycerol Biosynthesis TG(20:4(8Z,11Z,14Z,17Z)/22:1(13Z)/24:0) (SMP0076901); De Novo Triacylglycerol Biosynthesis TG(20:4(8Z,11Z,14Z,17Z)/22:1(13Z)/24:1(15Z)) (SMP0076902); De Novo Triacylglycerol Biosynthesis TG(20:4(8Z,11Z,14Z,17Z)/22:2(13Z,16Z)/22:2(13Z,16Z)) (SMP0076903); De Novo Triacylglycerol Biosynthesis TG(20:4(8Z,11Z,14Z,17Z)/22:2(13Z,16Z)/22:4(7Z,10Z,13Z,16Z)) (SMP0076904); De Novo Triacylglycerol Biosynthesis TG(20:4(8Z,11Z,14Z,17Z)/22:2(13Z,16Z)/22:5(4Z,7Z,10Z,13Z,16Z)) (SMP0076905); De Novo Triacylglycerol Biosynthesis TG(20:4(8Z,11Z,14Z,17Z)/22:2(13Z,16Z)/22:5(7Z,10Z,13Z,16Z,19Z)) (SMP0076906); De Novo Triacylglycerol Biosynthesis TG(20:4(8Z,11Z,14Z,17Z)/22:2(13Z,16Z)/22:6(4Z,7Z,10Z,13Z,16Z,19Z)) (SMP0076907); De Novo Triacylglycerol Biosynthesis TG(20:4(8Z,11Z,14Z,17Z)/22:2(13Z,16Z)/24:0) (SMP0076908); De Novo Triacylglycerol Biosynthesis TG(20:4(8Z,11Z,14Z,17Z)/22:2(13Z,16Z)/24:1(15Z)) (SMP0076909); De Novo Triacylglycerol Biosynthesis TG(20:4(8Z,11Z,14Z,17Z)/22:4(7Z,10Z,13Z,16Z)/22:4(7Z,10Z,13Z,16Z)) (SMP0076910); De Novo Triacylglycerol Biosynthesis TG(20:4(8Z,11Z,14Z,17Z)/22:4(7Z,10Z,13Z,16Z)/22:5(4Z,7Z,10Z,13Z,16Z)) (SMP0076911); De Novo Triacylglycerol Biosynthesis TG(20:4(8Z,11Z,14Z,17Z)/22:4(7Z,10Z,13Z,16Z)/22:5(7Z,10Z,13Z,16Z,19Z)) (SMP0076912); De Novo Triacylglycerol Biosynthesis TG(20:4(8Z,11Z,14Z,17Z)/22:4(7Z,10Z,13Z,16Z)/22:6(4Z,7Z,10Z,13Z,16Z,19Z)) (SMP0076913); De Novo Triacylglycerol Biosynthesis TG(20:4(8Z,11Z,14Z,17Z)/22:4(7Z,10Z,13Z,16Z)/24:0) (SMP0076914); De Novo Triacylglycerol Biosynthesis TG(20:4(8Z,11Z,14Z,17Z)/22:4(7Z,10Z,13Z,16Z)/24:1(15Z)) (SMP0076915); De Novo Triacylglycerol Biosynthesis TG(20:4(8Z,11Z,14Z,17Z)/22:5(4Z,7Z,10Z,13Z,16Z)/22:5(4Z,7Z,10Z,13Z,16Z)) (SMP0076916); De Novo Triacylglycerol Biosynthesis TG(20:4(8Z,11Z,14Z,17Z)/22:5(4Z,7Z,10Z,13Z,16Z)/22:5(7Z,10Z,13Z,16Z,19Z)) (SMP0076917); De Novo Triacylglycerol Biosynthesis TG(20:4(8Z,11Z,14Z,17Z)/22:5(4Z,7Z,10Z,13Z,16Z)/22:6(4Z,7Z,10Z,13Z,16Z,19Z)) (SMP0076918); De Novo Triacylglycerol Biosynthesis TG(20:4(8Z,11Z,14Z,17Z)/22:5(4Z,7Z,10Z,13Z,16Z)/24:0) (SMP0076919); De Novo Triacylglycerol Biosynthesis TG(20:4(8Z,11Z,14Z,17Z)/22:5(4Z,7Z,10Z,13Z,16Z)/24:1(15Z)) (SMP0076920); De Novo Triacylglycerol Biosynthesis TG(20:4(8Z,11Z,14Z,17Z)/22:5(7Z,10Z,13Z,16Z,19Z)/22:5(7Z,10Z,13Z,16Z,19Z)) (SMP0076921); De Novo Triacylglycerol Biosynthesis TG(20:4(8Z,11Z,14Z,17Z)/22:5(7Z,10Z,13Z,16Z,19Z)/22:6(4Z,7Z,10Z,13Z,16Z,19Z)) (SMP0076922); De Novo Triacylglycerol Biosynthesis TG(20:4(8Z,11Z,14Z,17Z)/22:5(7Z,10Z,13Z,16Z,19Z)/24:0) (SMP0076923); De Novo Triacylglycerol Biosynthesis TG(20:4(8Z,11Z,14Z,17Z)/22:5(7Z,10Z,13Z,16Z,19Z)/24:1(15Z)) (SMP0076924); De Novo Triacylglycerol Biosynthesis TG(20:4(8Z,11Z,14Z,17Z)/22:6(4Z,7Z,10Z,13Z,16Z,19Z)/22:6(4Z,7Z,10Z,13Z,16Z,19Z)) (SMP0076925); De Novo Triacylglycerol Biosynthesis TG(20:4(8Z,11Z,14Z,17Z)/22:6(4Z,7Z,10Z,13Z,16Z,19Z)/24:0) (SMP0076926); De Novo Triacylglycerol Biosynthesis TG(20:4(8Z,11Z,14Z,17Z)/22:6(4Z,7Z,10Z,13Z,16Z,19Z)/24:1(15Z)) (SMP0076927); De Novo Triacylglycerol Biosynthesis TG(20:4(8Z,11Z,14Z,17Z)/24:0/24:0) (SMP0076928); De Novo Triacylglycerol Biosynthesis TG(20:4(8Z,11Z,14Z,17Z)/24:0/24:1(15Z)) (SMP0076929); De Novo Triacylglycerol Biosynthesis TG(20:4(8Z,11Z,14Z,17Z)/24:1(15Z)/24:1(15Z)) (SMP0076930); De Novo Triacylglycerol Biosynthesis TG(20:5(5Z,8Z,11Z,14Z,17Z)/20:5(5Z,8Z,11Z,14Z,17Z)/20:5(5Z,8Z,11Z,14Z,17Z)) (SMP0076931); De Novo Triacylglycerol Biosynthesis TG(20:5(5Z,8Z,11Z,14Z,17Z)/20:5(5Z,8Z,11Z,14Z,17Z)/22:0) (SMP0076932); De Novo Triacylglycerol Biosynthesis TG(20:5(5Z,8Z,11Z,14Z,17Z)/20:5(5Z,8Z,11Z,14Z,17Z)/22:1(13Z)) (SMP0076933); De Novo Triacylglycerol Biosynthesis TG(20:5(5Z,8Z,11Z,14Z,17Z)/20:5(5Z,8Z,11Z,14Z,17Z)/22:2(13Z,16Z)) (SMP0076934); De Novo Triacylglycerol Biosynthesis TG(20:5(5Z,8Z,11Z,14Z,17Z)/20:5(5Z,8Z,11Z,14Z,17Z)/22:4(7Z,10Z,13Z,16Z)) (SMP0076935); De Novo Triacylglycerol Biosynthesis TG(20:5(5Z,8Z,11Z,14Z,17Z)/20:5(5Z,8Z,11Z,14Z,17Z)/22:5(4Z,7Z,10Z,13Z,16Z)) (SMP0076936); De Novo Triacylglycerol Biosynthesis TG(20:5(5Z,8Z,11Z,14Z,17Z)/20:5(5Z,8Z,11Z,14Z,17Z)/22:5(7Z,10Z,13Z,16Z,19Z)) (SMP0076937); De Novo Triacylglycerol Biosynthesis TG(20:5(5Z,8Z,11Z,14Z,17Z)/20:5(5Z,8Z,11Z,14Z,17Z)/22:6(4Z,7Z,10Z,13Z,16Z,19Z)) (SMP0076938); De Novo Triacylglycerol Biosynthesis TG(20:5(5Z,8Z,11Z,14Z,17Z)/20:5(5Z,8Z,11Z,14Z,17Z)/24:0) (SMP0076939); De Novo Triacylglycerol Biosynthesis TG(20:5(5Z,8Z,11Z,14Z,17Z)/20:5(5Z,8Z,11Z,14Z,17Z)/24:1(15Z)) (SMP0076940); De Novo Triacylglycerol Biosynthesis TG(20:5(5Z,8Z,11Z,14Z,17Z)/22:0/22:0) (SMP0076941); De Novo Triacylglycerol Biosynthesis TG(20:5(5Z,8Z,11Z,14Z,17Z)/22:0/22:1(13Z)) (SMP0076942); De Novo Triacylglycerol Biosynthesis TG(20:5(5Z,8Z,11Z,14Z,17Z)/22:0/22:2(13Z,16Z)) (SMP0076943); De Novo Triacylglycerol Biosynthesis TG(20:5(5Z,8Z,11Z,14Z,17Z)/22:0/22:4(7Z,10Z,13Z,16Z)) (SMP0076944); De Novo Triacylglycerol Biosynthesis TG(20:5(5Z,8Z,11Z,14Z,17Z)/22:0/22:5(4Z,7Z,10Z,13Z,16Z)) (SMP0076945)